Matrilysin and stromelysin-2 differentially control apoptotic transcriptional response
Individual Matrix Metalloproteinases Control Distinct Transcriptional Responses in Airway Epithelial Cells Infected with Pseudomonas aeruginosa   . Sean Y. Kassim, et al. Infect Immun. 2007 Dec;75(12):5640-5650. PMC2168342, FIG. 7

Matrilysin and stromelysin-2 differentially control apoptotic transcriptional response. Shown are the results of Ingenuity Pathway Analysis of significantly changed genes from the MMP-7 and MMP-10 data sets in the apoptosis pathway. Unique matrilysin-dependent genes are cyan, unique stromelysin-2-dependent genes are magenta, and genes present in both data sets are yellow. Gray lines indicate network connections with the connections for the Bcl2 key node indicated in black to demonstrate distinct Bcl2 interactions between data sets. EC, extracellular; MEM, membrane; CYT, cytoplasmic; NUC, nuclear.

Automatic matches of the figure's words to Homo sapiens gene names (unchecked): IGFBP3, CSF2, TNF, UNC5B, NGFR, IRAK3, IRAK2, RIPK1, RIPK2, MAP3K7, CASP12, HSPA1B, PIK3R1, PEA15, BAD, YWHAG, SIVA1, CARD10, BCL2, PTEN, DIABLO, BIRC3, RHOA, MUC2, RHOB, BCL10, CASP3, HTRA2, BMF, BAG3, HIPK2, RARG, RARB, DIDO1, TP53, RAD21, ERCC2, HIPK3, LITAF, MYC, DDIT3, MMP10, VEGFA, IL6, FAS, APP, CFLAR, CASP7, FADD, CASP4, SOD1, SPHK1, STAT5B, HIF1A, BTG1, GSK3B
